EC 3.6.1.52, diphosphoinositol-polyphosphate diphosphatase (SABIO-RK enzyme)
Other names: DIPP; diphospho-myo-inositol-polyphosphate diphosphohydrolase; diphosphoinositol-polyphosphate phosphohydrolase
Class: Hydrolases > Acting on acid anhydrides > In phosphorous-containing anhydrides

Reactions measured:
- H2O + Diphospho-myo-inositol polyphosphate <-> Phosphate + myo-Inositol polyphosphate
- H2O + 5-PP-InsP5 <-> Phosphate + myo-Inositol hexakisphosphate
- H2O + Diphospho-myo-inositol pentakisphosphate <-> Phosphate + myo-Inositol hexakisphosphate
- H2O + 5-Diphospho-1D-myo-inositol 1,3,4,6-tetrakisphosphate <-> Phosphate + 1D-myo-Inositol 1,3,4,5,6-pentakisphosphate
- H2O + 1,5-Bisdiphosphoinositol 2,3,4,6-tetrakisphosphate <-> Phosphate + 1-Diphosinositol pentakisphosphate